Expression of drosocin by Relish ( Drosophila IMD pathway )

Organism: Drosophila melanogaster
Source: INOH (Pathway Commons 12) P28

Evidence (PubMed): 14603309

Steps, following the curated links (steps without a link are placed after those that make their inputs):

Reaction 1: Binding
Inputs: Rel68 dimer(Relish) [nucleus] + drosocin [chromatin]
Outputs: Rel:drosocin [nucleus]
Where:
  Rel68 dimer(Relish) = complex of Rel68, Rel68
  drosocin = complex of coding region (IGS_0000077) (DNA), NF-kappaB binding sequence (IGS_0000010) (DNA)
  Rel:drosocin = complex of Rel68 dimer(Relish), drosocin
Evidence (PubMed): 14603309, 11812988
Next: step 2

Reaction 2: Transcription
Template: coding region (IGS_0000077) (DNA) [chromatin]
Product: mRNA (IGS_0000040) [nucleus]
Evidence (PubMed): 14603309, 11812988

Reaction 3: Translation
Template: mRNA (IGS_0000040)
Product: Drosocin
Location: cytosol
Evidence (PubMed): 14603309, 11812988

Participating genes (2): Dro, Rel
Homo sapiens genes: IGS_0000010, IGS_0000040, IGS_0000077